Slc2a9 (MGI:MGI:2152844)
GO-CAM causal activity model. Organism: Mus musculus.

Annotated activities:
- Slc2a9 has D-glucose transmembrane transporter activity [PMID 14657010]
- Slc2a9 acts causally upstream of or within D-glucose transmembrane transport [PMID 14657010]
Other statements:
- Slc2a9 (located in nuclear envelope (part of trophectoderm)) [PMID 14657010]
- Slc2a9 (located in plasma membrane (part of 1-cell stage embryo)) [PMID 14657010]
- Slc2a9 (located in plasma membrane (part of 2-cell stage embryo)) [PMID 14657010]
- Slc2a9 (located in plasma membrane) [PMID 14657010]